L-lysine biosynthesis via DAP pathway in Thermotoga sp. (strain RQ2)

Class: Amino-acid biosynthesis

Sub-pathway: (S)-tetrahydrodipicolinate from L-aspartate
Step 3 of 4: 4-hydroxy-tetrahydrodipicolinate synthase, gene dapA (TRQ2_1415), UniProt B1LBR1, EC 4.3.3.7
  L-aspartate 4-semialdehyde + pyruvate = (2S,4S)-4-hydroxy-2,3,4,5-tetrahydrodipicolinate + H2O + H(+) [RHEA:34171]
  Location: Cytoplasm
  Evidence for the pathway: by sequence model
Step 4 of 4: 4-hydroxy-tetrahydrodipicolinate reductase, gene dapB (TRQ2_1414), UniProt B1LBR0, EC 1.17.1.8
  (S)-2,3,4,5-tetrahydrodipicolinate + NAD(+) + H2O = (2S,4S)-4-hydroxy-2,3,4,5-tetrahydrodipicolinate + NADH + H(+) [RHEA:35323]
  (S)-2,3,4,5-tetrahydrodipicolinate + NADP(+) + H2O = (2S,4S)-4-hydroxy-2,3,4,5-tetrahydrodipicolinate + NADPH + H(+) [RHEA:35331]
  Location: Cytoplasm
  Evidence for the pathway: by sequence model

Sub-pathway: LL-2,6-diaminopimelate from (S)-tetrahydrodipicolinate (acetylase route)
Step 1 of 3: 2,3,4,5-tetrahydropyridine-2,6-dicarboxylate N-acetyltransferase, gene dapH (TRQ2_1413), UniProt B1LBQ9, EC 2.3.1.89
  (S)-2,3,4,5-tetrahydrodipicolinate + acetyl-CoA + H2O = L-2-acetamido-6-oxoheptanedioate + CoA [RHEA:13085]
  Evidence for the pathway: by sequence model
